MNXR149383: tabersonine 16-hydroxylase

Reaction: 16-hydroxytabersonine + an oxidized flavin + H2O = a reduced flavin + (-)-tabersonine + O2
Not balanced or not checked.
EC numbers: 1.14.14.103 (tabersonine 16-hydroxylase)

The same reaction in each source database:
- MetaCyc 1.14.13.73-RXN: tabersonine + dioxygen + a reduced [NADPH-hemoprotein reductase] => 16-hydroxytabersonine + H2O + an oxidized [NADPH-hemoprotein reductase]
